Regulon: LfaR regulon
Organism: Citrobacter koseri ATCC BAA-895
Source: RegPrecise 3
Regulator type: Transcription factor
Regulation mode: repressor
Size: 3 genes in 2 operons
Method: comparative genomics reconstruction; positions are relative to the first gene's start codon
Biological process: Sugar utilization
Regulator family: LacI
Regulator locus tag: CKO_02295
Regulog: LfaR - Enterobacteriales

Regulated operons:
Operon lfaR
  Site: ATGAAAATTTTTTCAT at -23 (score 6.2)
  lfaR (CKO_02295): Transcriptional regulator for sugar utilization, LacI family
Operon lfaT-aguA
  Sites: ATGAAAAAATTTTCAT at -267 (score 6.4); ATGAGAAAACTTGCAC at -190 (score 4.8)
  lfaT (CKO_02296): Hexuronate-like transporter
  aguA (CKO_02297): Predicted Alpha-glucuronidase (EC 3.2.1.139), glycoside hydrolase family 31
